Reaction: NAD+ + H2O + Butanal <-> NADH + H+ + Butanoate (SABIO-RK)

Arthrobacter nicotinovorans: aldehyde dehydrogenase (NAD+) (EC 1.2.1.3), aldh (Q8GAK7). Source: Evidence of a plasmid-encoded oxidative xylose-catabolic pathway in Arthrobacter nicotinovorans pAO1 (PMID 23063486).
  - Butanal + NAD+ + H2O => Butanoate + H+ + NADH; rate law Ordered Bi Bi; recombinant; pH 8.4, 28 °C; Km(NAD+) 0.00126 ± 2e-05 M, concentration(unknown compound) 0.005 mg/ml, kcat 3.1 ± 0.12 s^-1, concentration(NAD+) 1e-07 to 0.1 M, kcat/Km(NAD+) 2400 M^-1 s^-1
Escherichia coli: aminobutyraldehyde dehydrogenase (EC 1.2.1.19), patD (P77674). Source: Crystal structure and kinetics identify Escherichia coli YdcW gene product as a medium-chain aldehyde dehydrogenase (PMID 15381418).
  - H2O + NAD+ + Butanal => NADH + Butanoate + H+; recombinant; pH 7.7, 22 °C; Vmax 0.4333 ± 0.02667 s^-1, concentration(Butanal) 0 to 0.1 M, Km(Butanal) 0.0005 ± 0.0001 M, concentration(unknown compound) 5e-07 to 1e-06 M, Vmax/Km(Butanal) 866.7 M^-1 s^-1, concentration(NAD+) 0.0005 M
Escherichia coli: aminobutyraldehyde dehydrogenase (EC 1.2.1.19), patD (P77674). Source: Identification of Escherichia coli K12 YdcW protein as a gamma-aminobutyraldehyde dehydrogenase (PMID 16023116).
  - NAD+ + Butanal + H2O => Butanoate + NADH + H+; rate law Michaelis-Menten; pH 7.5, 25 °C; Km(Butanal) 0.000196 ± 4e-05 M, kcat 0.3 ± 0.01667 s^-1, concentration(unknown compound) 0.000375 to 0.0025 mg/ml, kcat/Km(Butanal) 1500 M^-1 s^-1, concentration(Butanal) 2.5e-05 to 0.01 M, concentration(NAD+) 0.0005 M, Vmax 6e-06 ± 3.333e-07 mol s^-1 g^-1
Homo sapiens: aldehyde dehydrogenase (NAD+) (EC 1.2.1.3), ALDH1A1 (P00352). Source: Human aldehyde dehydrogenase. Activity with aldehyde metabolites of monoamines, diamines, and polyamines (PMID 2071588).
  - Butanal + NAD+ + H2O => NADH + H+ + Butanoate; tissue liver; rate law Michaelis-Menten; pH 7, 25 °C; kcat/Km(Butanal) 1.333 l g^-1 s^-1, concentration(NAD+) 0.0005 M, kcat 5.667e-06 mol s^-1 g^-1, Km(Butanal) 4e-06 M
Homo sapiens: aldehyde dehydrogenase (NAD+) (EC 1.2.1.3), ALDH2 (P05091). Source: Human aldehyde dehydrogenase. Activity with aldehyde metabolites of monoamines, diamines, and polyamines (PMID 2071588).
  - H2O + NAD+ + Butanal => H+ + NADH + Butanoate; tissue liver; rate law Michaelis-Menten; pH 7, 25 °C; kcat 4.167e-06 mol s^-1 g^-1, concentration(NAD+) 0.0005 M, Km(Butanal) 0 to 5e-07 M
Homo sapiens: aldehyde dehydrogenase (NAD+) (EC 1.2.1.3), ALDH9A1 (P49189). Source: Molecular and biochemical characterization of rat gamma-trimethylaminobutyraldehyde dehydrogenase and evidence for the involvement of human aldehyde dehydrogenase 9 in carnitine biosynthesis (PMID 10702312).
  - NAD+ + H2O + Butanal => Butanoate + H+ + NADH; tissue liver; rate law Michaelis-Menten; recombinant; pH 9, 37 °C; Km(Butanal) 1.3e-05 M, concentration(NAD+) 0.0005 M
Homo sapiens: aldehyde dehydrogenase (NAD+) (EC 1.2.1.3), ALDH9A1 (P49189). Source: Human aldehyde dehydrogenase. Activity with aldehyde metabolites of monoamines, diamines, and polyamines (PMID 2071588).
  - NAD+ + Butanal + H2O => H+ + NADH + Butanoate; tissue liver; rate law Michaelis-Menten; pH 7, 25 °C; Km(Butanal) 2.8e-06 ± 1e-07 M, concentration(NAD+) 0.0005 M, kcat/Km(Butanal) 1.833 l g^-1 s^-1, kcat 5.333e-06 ± 6.667e-07 mol s^-1 g^-1
Rattus norvegicus: aldehyde dehydrogenase (NAD+) (EC 1.2.1.3).
  - Butanal + NAD+ + H2O => Butanoate + H+ + NADH; rate law Michaelis-Menten; pH 9, 37 °C; concentration(NAD+) 0.0005 M, Km(Butanal) 1.3e-05 M
  - NAD+ + H2O + Butanal => NADH + H+ + Butanoate; rate law Michaelis-Menten; pH 9.6, 25 °C; Km(Butanal) 0.00047 M, concentration(NAD+) 0.001 M, Vmax 2.632e-05 mol s^-1 g^-1
Rattus norvegicus: aldehyde dehydrogenase (NAD+) (EC 1.2.1.3), Aldh1a1 (P51647). Source: Involvement of serine 74 in the enzyme-coenzyme interaction of rat liver mitochondrial aldehyde dehydrogenase (PMID 8043582).
  - H2O + Butanal + NAD+ => H+ + Butanoate + NADH; tissue liver; rate law Michaelis-Menten; recombinant; pH 7.4, 25 °C; Vmax/Km(Butanal) 19.83 l g^-1 s^-1, Km(Butanal) 7e-07 M, Vmax 1.385e-05 mol s^-1 g^-1
  - H2O + NAD+ + Butanal => Butanoate + NADH + H+; tissue liver; Vmax 8.667e-07 mol s^-1 g^-1, Km(Butanal) 2e-06 M, Vmax/Km(Butanal) 0.4333 l g^-1 s^-1
Rattus norvegicus: aldehyde dehydrogenase (NAD+) (EC 1.2.1.3), Aldh9a1 (Q9JLJ3). Source: Molecular and biochemical characterization of rat gamma-trimethylaminobutyraldehyde dehydrogenase and evidence for the involvement of human aldehyde dehydrogenase 9 in carnitine biosynthesis (PMID 10702312).
  - H2O + NAD+ + Butanal => NADH + Butanoate + H+; tissue liver; rate law Michaelis-Menten; recombinant; pH 9, 37 °C; concentration(NAD+) 0.0005 M, Km(Butanal) 1.2e-05 M
Rattus norvegicus: aldehyde dehydrogenase [NAD(P)+] (EC 1.2.1.5).
  - H2O + Butanal + NAD+ => NADH + Butanoate + H+; rate law Michaelis-Menten; pH 9.6, 25 °C; Km(Butanal) 0.006347 M, concentration(NAD+) 0.001 M, Vmax 2.092e-05 mol s^-1 g^-1
Saccharomyces cerevisiae: aldehyde dehydrogenase [NAD(P)+] (EC 1.2.1.5).
  - H2O + Butanal + NAD+ => NADH + H+ + Butanoate; pH 8, 25 °C; concentration(NAD+) 0.001 M, Km(Butanal) 9e-06 M, concentration(K+) 0.2 M